Pathway figure: Causal concept of NSAID-triggered eicosanoid imbalance for in vitro diagnosis of AERD
Paper: Pathogenic Mechanisms and In Vitro Diagnosis of AERD. Dirk Schäfer, et al. J Allergy (Cairo). 2012;2012:789232. PMC3357963, F3

Caption: Causal concept of NSAID-triggered eicosanoid imbalance for in vitro diagnosis of AERD. The causal concept of NSAID-trigger eicosanoid imbalance for in vitro diagnosis of AERD is best allegorised as a tray balancing all parameters (which might be relevant for the pathway) on a needle. Disease-free individuals: housekeeping PGE2 balances synthesis of pLT (e.g., by induction of endogenous cAMP, which inhibits synthesis of pLT); expression of enzymes or receptors are unremarkable (A1). Upon exposure to NSAIDs the PGE2 level is diminished but remains high enough ensuring “uncritical” levels of pLT (even though cAMP might by diminished); expression of enzymes and/or receptors are not modified (A2). Patients with AERD: synthesis of housekeeping PGE2 is diminished, but still balances synthesis of pLT (e.g., by reduced endogenous cAMP); expression of enzymes (up regulation of LTC4-synthase) or receptors (up regulation of cysLT) can be mutated in some cases (B1). Exposure to NSAIDs/aspirin blocks the COX-pathway causing reduced synthesis of PGE2 (and consequently further reduced cAMP level), and consequently the metabolism of arachidonic acid is shifted to the 5LO-pathway provoking elevated synthesis of pLT; expression of enzymes and/or receptors may by altered, but not modified by NSAIDs (B2).
